L-methionine biosynthesis via de novo pathway in Pseudomonas fluorescens (strain SBW25)

Class: Amino-acid biosynthesis

Sub-pathway: L-homoserine from L-aspartate
Step 1 of 3: Aspartate kinase, gene PFLU_4747, UniProt C3JXY0, EC 2.7.2.4
  L-aspartate + ATP = 4-phospho-L-aspartate + ADP [RHEA:23776] PMID:4357740, PMID:4357741
  Regulation: Activated by L-lysine, L-methionine, and L-isoleucine. L-threonine, at low concentrations, is a mild activator and has a weak inhibitory effect only at concentrations over 10 mM. Strongly feedback inhibited by the concerted combination of L-lysine and L-threonine and slightly feedback inhibited by the concerted combination of L-threonine and L-methionine. Activated by the combination of L-methionine and L-lysine, L-methionine and L-isoleucine and L-lysine and L-isoleucine.
  Location: Cytoplasm

Sub-pathway: O-succinyl-L-homoserine from L-homoserine
Step 1 of 1: Homoserine O-succinyltransferase, gene metXS (PFLU_5766), UniProt C3K3L0, EC 2.3.1.46
  L-homoserine + succinyl-CoA = O-succinyl-L-homoserine + CoA [RHEA:22008]
  Location: Cytoplasm
  Function: Transfers a succinyl group from succinyl-CoA to L-homoserine, forming succinyl-L-homoserine.
  Evidence for the pathway: by sequence model
